L13_leader regulon
Streptococcus suis 05ZYH33, RegPrecise 3

Biological process: Ribosome biogenesis
Regulator family: RF00555
Regulog: L13_leader - Streptococcaceae
Regulator type: RNA regulatory element
Size: 2 genes in 1 operons
Method: comparative genomics reconstruction; positions are relative to the first gene's start codon

Regulated operons:
Operon rplM-rpsI
  Element: TGGTATTGTTTACCC... at -100 (score 54.1)
  rplM (SSU05_1898): LSU ribosomal protein L13p (L13Ae)
  rpsI (SSU05_1897): SSU ribosomal protein S9p (S16e)
